# Indoleamine 2,3-dioxygenase family protein (BNA2, YJR078W, UniProt P47125); also called Biosynthesis of nicotinic acid protein 2

Organism: Saccharomyces cerevisiae S288C
EC: 1.13.11.52
General function: Involved in heme binding
Specific function: Required for biosynthesis of nicotinic acid

## Reactions
L-Tryptophan + oxygen => N'-Formylkynurenine
L-Tryptophan => oxygen + N'-Formylkynurenine
oxygen + L-Tryptophan => N-Formyl-L-kynurenine

## Pathways
NAD metabolism (PW002421); Tryptophan metabolism (PW002442); Tryptophan metabolism (ec00380)

## Metabolites
L-Tryptophan; N'-Formylkynurenine; N-Formyl-L-kynurenine; oxygen

## Gene Ontology
Function: iron ion binding; heme binding; binding; ion binding; cation binding; metal ion binding; transition metal ion binding

## References
PMID 8840504, PMID 8641269, PMID 12062417, PMID 14562106